dolichylphosphate-mannose phosphodiesterase
Rhea reaction RHEA:12989

Enzyme classification: EC 3.1.4.49, dolichylphosphate-mannose phosphodiesterase
Equation: a di-trans,poly-cis-dolichyl beta-D-mannosyl phosphate + H2O = D-mannose + a di-trans,poly-cis-dolichyl phosphate + H(+)
Left side:
- a di-trans,poly-cis-dolichyl beta-D-mannosyl phosphate: POLYMER:19501; formula C26H46O9P(C5H8)n-1, charge (-1)(0)n-1; polymer of CHEBI:58211
- H2O [water]: CHEBI:15377; formula H2O, charge 0; SMILES O
Right side:
- D-mannose [D-mannopyranose]: CHEBI:4208; formula C6H12O6, charge 0; SMILES OC[C@H]1OC(O)[C@@H](O)[C@@H](O)[C@@H]1O
- a di-trans,poly-cis-dolichyl phosphate: POLYMER:19498; formula C20H35O4P(C5H8)n-1, charge (-2)(0)n-1; polymer of CHEBI:57683
- H(+) [hydron]: CHEBI:15378; formula H, charge 1; SMILES [H+]
Status: approved, chemically balanced.
Gene Ontology function: GO:0047398 dolichylphosphate-mannose phosphodiesterase activity
Cross-references: MetaCyc 3.1.4.49-RXN; KEGG R01328

Literature: PMID:2826159
